formate to dimethyl sulfoxide electron transfer

2 reactions in ModelSEED biochemistry, ordered through shared intermediates.

1. dimethyl sulfide:menaquinone oxidoreductase (rxn19546): DMSO + Menaquinols <=> H2O + Methyl sulfide + Menaquinones. EC 1.8.5.3
2. formate dehydrogenase (menaquinone) (rxn46636): Formate [outside] + 2 H+ [inside] + Menaquinones [inside] <=> CO2 [outside] + H+ [outside] + Menaquinols [inside]

Classes: Electron Transfer; Anaerobic Respiration; ; Generation of Precursor Metabolite and Energy